MNXR130549: papain

Reaction: t-Butyloxycarbonyl-Ala-Ala-Gly (MNXM169191) + 4-nitroaniline (MNXM2087) = t-Butyloxycarbonyl-Ala-Ala-Gly-p-nitroanilide (MNXM169192) + H2O (WATER)
Not balanced or not checked.
EC numbers: 3.4.22.2 (papain); 3.4.22.25 (glycyl endopeptidase)

The same reaction in each source database:
- SABIO-RK 11497: H2O + t-Butyloxycarbonyl-Ala-Ala-Gly-p-nitroanilide = 4-Nitroaniline + t-Butyloxycarbonyl-Ala-Ala-Gly
